MNXR206334: reaction in the MetaNetX namespace

Reaction: Phosphatidylglycerol [side 1] = Phosphatidylglycerol [side 2]
Mass and charge balanced. Transport between compartments.

The same reaction in each source database:
- VMH PGLYCt: Phosphatidylglycerol [extracellular] => Phosphatidylglycerol [cytosol]
- VMH PGLYCtm: Phosphatidylglycerol [mitochondrion] => Phosphatidylglycerol [cytosol]
